2-Acyl-1-alkyl-sn-glycero-3-phosphate (cpd12800) in ModelSEED biochemistry

formula C4H5O7PR2, charge -2, mass 199.0; SMILES *OC[C@H](COP(=O)([O-])[O-])OC(*)=O

KEGG C05977

Formed in:
- Acyl-CoA + 1-Alkyl-sn-glycero-3-phosphate <=> CoA + 2-Acyl-1-alkyl-sn-glycero-3-phosphate (rxn06664, EC 2.3.1.-)
Consumed in:
- H2O + 2-Acyl-1-alkyl-sn-glycero-3-phosphate <=> Phosphate + 1-Alkyl-2-acylglycerol (rxn06610, EC 3.1.3.4)